# anxa1a, annexin A1a (Danio rerio)

Lipid-related gene in the LIPID MAPS Proteome Database (LMP011594). Gene ID 334724. UniProt Q804H2.

Synonyms: anx1a; anxa1; wu:fa01d11; wu:fa05d11; wu:fk69h01
Similarity: Belongs to the annexin family.
Similarity: Contains 4 annexin repeats.
Similarity: Contains annexin repeats.
GO function: calcium-dependent phospholipid binding (IEA); calcium ion binding (IEA); phospholipase inhibitor activity (IEA)
GO process: fin regeneration (IEP)
Domains: Annexin; Annexin repeat, conserved site; Annexin, type I; Annexin_repeat